Pathway figure: ATM/ATR DNA-damage response pathway
Paper: Selective tumor killing based on specific DNA-damage response deficiencies. Michael Biss, et al. Cancer Biol Ther. 2012 Mar;13(5):239-246. PMC3367714, F1
Automatic matches of the figure's words to Homo sapiens gene names (unchecked): ATRIP, ATM, ATR, WEE1, E2F1

Caption: ATM/ATR DNA-damage response pathway. Open boxes indicate damage signals; gray boxes indicate the genetic components; filled boxes represent the downstream consequences of the response pathway. Arrows indicate the ability of one component of the pathway to lead to the activation of a subsequent component.
